MNXR108228: bromochloromethane halidohydrolase

Reaction: formaldehyde + 2 H(+) + chloride + bromide = bromochloromethane + H2O
Mass and charge balanced.
EC numbers: 3.8.1.1 (Deleted entry); 3.8.1.5 (haloalkane dehalogenase)

The same reaction in each source database:
- KEGG R03523 (bromochloromethane halidohydrolase): Bromochloromethane + H2O <=> Formaldehyde + Bromide + Cl- + 2 H+
- Rhea 13765: bromochloromethane + H2O = bromide + formaldehyde + chloride + 2 H(+)
- ModelSEED rxn02515 (Bromochloromethane halidohydrolase; R03523; alkyl-halide halidohydrolase; alkylhalidase; haloalkane dehalogenase; haloalkane halidohydrolase; halogenase): H2O + Bromochloromethane = Formaldehyde + 2 H+ + Cl- + HBr
